IMP biosynthesis via de novo pathway in Cereibacter sphaeroides (strain ATCC 17029 / ATH 2.4.9) (Rhodobacter sphaeroides)

Class: Purine metabolism

Sub-pathway: 5-amino-1-(5-phospho-D-ribosyl)imidazole from N(2)-formyl-N(1)-(5-phospho-D-ribosyl)glycinamide
Step 2 of 2: Phosphoribosylformylglycinamidine cyclo-ligase, gene purM (Rsph17029_0677), UniProt A3PHH4, EC 6.3.3.1
  2-formamido-N(1)-(5-O-phospho-beta-D-ribosyl)acetamidine + ATP = 5-amino-1-(5-phospho-beta-D-ribosyl)imidazole + ADP + phosphate + H(+) [RHEA:23032]
  Location: Cytoplasm
  Evidence for the pathway: by sequence model

Sub-pathway: 5-formamido-1-(5-phospho-D-ribosyl)imidazole-4-carboxamide from 5-amino-1-(5-phospho-D-ribosyl)imidazole-4-carboxamide (10-formyl THF route)
Step 1 of 1: Bifunctional purine biosynthesis protein PurH, gene purH (Rsph17029_2763), UniProt A3PNE9, EC 2.1.2.3, 3.5.4.10
  (6R)-10-formyltetrahydrofolate + 5-amino-1-(5-phospho-beta-D-ribosyl)imidazole-4-carboxamide = 5-formamido-1-(5-phospho-D-ribosyl)imidazole-4-carboxamide + (6S)-5,6,7,8-tetrahydrofolate [RHEA:22192]
  IMP + H2O = 5-formamido-1-(5-phospho-D-ribosyl)imidazole-4-carboxamide [RHEA:18445]
  Evidence for the pathway: by sequence model

Sub-pathway: IMP from 5-formamido-1-(5-phospho-D-ribosyl)imidazole-4-carboxamide
Step 1 of 1: Bifunctional purine biosynthesis protein PurH, gene purH (Rsph17029_2763), UniProt A3PNE9, EC 2.1.2.3, 3.5.4.10
  (6R)-10-formyltetrahydrofolate + 5-amino-1-(5-phospho-beta-D-ribosyl)imidazole-4-carboxamide = 5-formamido-1-(5-phospho-D-ribosyl)imidazole-4-carboxamide + (6S)-5,6,7,8-tetrahydrofolate [RHEA:22192]
  IMP + H2O = 5-formamido-1-(5-phospho-D-ribosyl)imidazole-4-carboxamide [RHEA:18445]
  Evidence for the pathway: by sequence model
